Ortholog: protein suppressor of hairy wing
KEGG ortholog K28002
Symbol: su(Hw)

## Functional classification
- KEGG Orthology (KO) > Brite Hierarchies > Protein families: genetic information processing > Transcription factors
- KEGG Orthology (KO) > Brite Hierarchies > Protein families: genetic information processing > Chromosome and associated proteins
- Transcription factors > Eukaryotic type > Zinc finger > Cys2His2 others
- Chromosome and associated proteins > Eukaryotic type > Centrosome formation proteins > Gypsy chromatin insulator complex

## Genes in model organisms
- Drosophila melanogaster (fruit fly): su(Hw)

## Cross-references
- GO: 1990188 0043035

## References
- Parkhurst SM et al. The Drosophila su(Hw) gene, which controls the phenotypic effect of the gypsy transposable element, encodes a putative DNA-binding protein. Genes Dev 2:1205-15 (1988) PMID:2462523
